Signalling family: VIP signalling
Organism: Homo sapiens
Source: CellChatDB v2

Ligand -> receptor pairs (+ joins subunits):
1. VIP -> VIPR1 (secreted signaling; PMID 10655512)
2. VIP -> VIPR2 (secreted signaling; KEGG: hsa04080)
3. VIP -> SCTR (secreted signaling; PMID 21597914)

Ligand-side genes: VIP (VIP peptides)
Receptor genes: SCTR (Secretin receptor); VIPR1 (Vasoactive intestinal polypeptide receptor 1); VIPR2 (Vasoactive intestinal polypeptide receptor 2)